MNXR140126: nitrite reductase (NO-forming)

Reaction: nitrite (MNXM107) + 2 H(+) (MNXM1) + a reduced c-type cytochrome (MNXM731959) = nitric oxide (MNXM1107902) + an oxidized c-type cytochrome (MNXM230) + H2O (WATER)
Mass and charge balanced.
Compounds:
- nitrite (MNXM107; chebi:16301), NO2, charge -1, SMILES O=N[O-]
- H(+) (MNXM1; mnx:PROTON), H, charge 1, SMILES [H+]
- a reduced c-type cytochrome (MNXM731959; metacycM:Cytochromes-C-Reduced), C34H32FeN4O4S2*2, charge -2, SMILES [*]SC(C)C1=C(C)C2=CC3=C(C(C)S[*])C(C)=C4C=C5C(C)=C(CCC(=O)[O-])C6=[N+]5[Fe-2]5(N7C(=CC1=[N+]25)C(C)=C(CCC(=O)[O-])C7=C6)N43
- nitric oxide (MNXM1107902; chebi:16480), NO, charge 0, SMILES [N]=O
- an oxidized c-type cytochrome (MNXM230; metacycM:Cytochromes-C-Oxidized), C34H32FeN4O4S2*2, charge -1, SMILES [*]SC(C)C1=C(C)C2=CC3=C(C(C)S[*])C(C)=C4C=C5C(C)=C(CCC(=O)[O-])C6=[N+]5[Fe-]5(N7C(=CC1=[N+]25)C(C)=C(CCC(=O)[O-])C7=C6)N43
- H2O (WATER; mnx:WATER), H2O, charge 0, SMILES [H]O[H]
EC numbers: 1.7.2.1 (nitrite reductase (NO-forming))

The same reaction in each source database:
- MetaCyc NITRITE-REDUCTASE-CYTOCHROME-RXN: nitric oxide + H2O + an oxidized c-type cytochrome <= nitrite + a reduced c-type cytochrome + 2 H+
